Candidate Homo sapiens genes, from OCR of the figure and alias matching: MECOM, FOXP3, SMAD2, SMAD3, CCND1

Caption: Abnormal expression of MECOM in uterine corpus endometrial carcinoma and its mechanistic involvement in regulating the Hippo signaling pathway and affecting cell cycle and apoptosis. In endometrial cancer, decreased methylation levels of MECOM lead to increased expression. MECOM regulates cell cycle and apoptosis in endometrial cancer by affecting the phosphorylation levels of crucial TGF-beta signaling proteins, Smad. Additionally, changes in MECOM expression influence cell migration, which may subsequently affect tumor invasion and metastasis
Paper: MECOM and the PRDM gene family in uterine endometrial cancer: bioinformatics and experimental insights into pathogenesis and therapeutic potentials. Meng Lou, et al. Mol Med. 2024;30(NA). PMC11514642, F9
Pathway figure: Abnormal expression of MECOM in uterine corpus endometrial carcinoma and its mechanistic involvement in regulating the Hippo signaling pathway and affecting cell cycle and apoptosis
